Caption: A meta-network of overlapping gene coexpression modules in blood (BLD) and brain [prefrontal cortex (PFC), amygdala (AMY), hypothalamus (HYP)] in female (left) and male (right) C57BL/6J mice. Each node represents a module of coexpressed genes. Nodes are labeled with tissue type and a module number. An edge between two nodes indicates a significant overlap of genes between two modules of different tissues. Thickness of connecting edges is proportional to the significance of the overlap. Module colors represent the direction and magnitude of regulation of CIE-induced alcohol dependence based on the significance of the enrichment with differentially expressed genes (yellow, upregulation; blue, downregulation in CIE mice; intense colors, p < 0.00001; light colors, p < 0.05). Only modules affected by CIE are shown. An overlap of a blood module and at least two modules from different brain regions indicates a cluster of highly conserved coexpression modules regulated by CIE in blood and brain (termed blood-brain modules in the text; represented by rectangular boxes in the figure). All overlapping modules within a blood-brain cluster were overrepresented with genes from a major biological category. These were the same for male and female mice apart from a Fatty Acid Metabolism and PPAR Signaling cluster unique to male mice. The top 5 enriched pathways and predicted upstream regulators from the IPA analysis for each of the broad categories (rectangular boxes) are reported in the text, but examples include GABA and Glutamate Receptor Signaling for the Cell-Cell Signaling cluster, Inflammasome Pathway and Th1 Pathway for the Immune Response cluster, Protein Ubiquitination Pathway and Oxidative Phosphorylation for the Protein Processing / Mitochondrial Function cluster, and Fatty Acid Oxidation and PPARA for the Fatty Acid Metabolism and PPAR Signaling cluster. The overlap between blood and brain modules was particularly strong for the Cell-Cell Signaling clusters in both male and female coexpression networks. The Cell-Cell Signaling cluster also contained genes known to play a role in alcohol-related behaviors in rodents (e.g., Bdnf, Npy, Gabra1, and Pdyn). Network visualization was performed using Cytoscape version 3.8.2.
Paper: Blood and brain gene expression signatures of chronic intermittent ethanol consumption in mice. Laura B. Ferguson, et al. PLoS Comput Biol. 2022 Feb;18(2):e1009800. PMC8853518, F3
Pathway figure: Blood/Brain Gene Coexpression Modules Affected by CIE-induced Alcohol Dependence
